# Malate dehydrogenase, cytoplasmic (MDH1, UniProt P93819)

Organism: Arabidopsis thaliana
EC: 1.1.1.37

## Reactions catalysed
L-Malic acid + NAD <=> Oxalacetic acid + NADH + Hydrogen Ion
Oxaloacetate + NADH + Hydrogen Ion => Malate  + NAD